Organism: Homo sapiens

Subunits
Chromodomain-helicase-DNA-binding protein 4 (CHD4, UniProt Q14839), EC 3.6.4.12. Component of the histone deacetylase NuRD complex which participates in the remodeling of chromatin by deacetylating histones.
Histone deacetylase 1 (HDAC1, UniProt Q13547), EC 3.5.1.98. Responsible for the deacetylation of lysine residues on the N-terminal part of the core histones (H2A, H2B, H3 and H4). Histone deacetylation gives a tag for epigenetic repression and plays an important role in transcriptional regulation, cell cycle progression and developmental events. Histone deacetylases act via the formation of large multiprotein complexes. Deacetylates SP proteins, SP1 and SP3, and regulates their function. Component of the BRG1-RB1-HDAC1 complex, which negatively regulates the CREST-mediated transcription in resting neurons. Upon calcium stimulation, HDAC1 is released from the complex and CREBBP is recruited, which facilitates transcriptional activation. Deacetylates TSHZ3 and regulates its transcriptional repressor activity. Deacetylates 'Lys-310' in RELA and thereby inhibits the transcriptional activity of NF-kappa-B. Deacetylates NR1D2 and abrogates the effect of KAT5-mediated relieving of NR1D2 transcription repression activity. Component of a RCOR/GFI/KDM1A/HDAC complex that suppresses, via histone deacetylase (HDAC) recruitment, a number of genes implicated in multilineage blood cell development. Involved in CIART-mediated transcriptional repression of the circadian transcriptional activator: CLOCK-ARNTL/BMAL1 heterodimer. Required for the transcriptional repression of circadian target genes, such as PER1, mediated by the large PER complex or CRY1 through histone deacetylation.
Methyl-CpG-binding domain protein 3 (MBD3, UniProt O95983). Acts as transcriptional repressor and plays a role in gene silencing. Does not bind to DNA by itself (PubMed:12124384). Binds to DNA with a preference for sites containing methylated CpG dinucleotides (in vitro). Binds to a lesser degree DNA containing unmethylated CpG dinucleotides (PubMed:24307175). Recruits histone deacetylases and DNA methyltransferases.
Metastasis-associated protein MTA2 (MTA2, UniProt O94776). May be involved in the regulation of gene expression as repressor and activator. The repression might be related to covalent modification of histone proteins.
Histone-binding protein RBBP4 (RBBP4, UniProt Q09028). Core histone-binding subunit that may target chromatin assembly factors, chromatin remodeling factors and histone deacetylases to their histone substrates in a manner that is regulated by nucleosomal DNA. Component of several complexes which regulate chromatin metabolism. These include the chromatin assembly factor 1 (CAF-1) complex, which is required for chromatin assembly following DNA replication and DNA repair; the core histone deacetylase (HDAC) complex, which promotes histone deacetylation and consequent transcriptional repression; the nucleosome remodeling and histone deacetylase complex (the NuRD complex), which promotes transcriptional repression by histone deacetylation and nucleosome remodeling; the PRC2/EED-EZH2 complex, which promotes repression of homeotic genes during development; and the NURF (nucleosome remodeling factor) complex.

Enzyme or complex: PID complex